Target: SMG9
Organism: Homo sapiens
Identifier: Q9H0W8
Protein name: Nonsense-mediated mRNA decay factor SMG9

Regulation collected from pathway and interaction resources:
AR (Androgen receptor) regulates transcription of SMG9 [HTRIdb; PMID 20610535]
Binding partners, no direction known: KRT31 [HuRI, IntAct; PMID 25416956, 32296183]; SMG8 [HINT, IntAct; PMID 19417104, 20817927, 26496610, 31729466, 31792449, 32469312, 34698635]; TRAF2 [HuRI, IntAct; PMID 25416956, 32296183]; TRIM23 [HuRI, InnateDB, IntAct; PMID 25416956, 32296183]

Intercellular roles and location: intracellular, transmembrane